Inactivated, 5-HTR (serotonin receptors)
Key event 1328, AOP-Wiki

Level of organisation: Molecular
Upstream events: Decreased, extracellular serotonin
Downstream events: Brain-derived neurotrophic factor (BDNF) gene expression, reduced; Reduced levels of BDNF

Part of:
- Network of SSRIs (selective serotonin reuptake inhibitors) (AOP 214, as key event)
- Mental stress to depression (AOP 221, as key event)
- Mental stress to agitation (AOP 222, as key event)
- Serotonin transporter activation to depression (AOP 224, as key event)
- Serotonin transporter activation to agitation (AOP 225, as key event)